Cysteine
Rattus norvegicus, Comparative Toxicogenomics Database, MeSH D003545

Cysteine affects the expression of mRNA:
- Gsta2, Gsta3, Gstm1, Gsta5 (PMID 11040448)

Cysteine results in decreased expression of protein:
- Acta2, Pdgfrb, Tgfbr2 (PMID 15158331)

Cysteine analog results in increased secretion of protein:
- Tnf (PMID 21308383)

Interactions in context:
- ABCC2 protein affects the reaction [Succimer binds to and results in increased secretion of [Mercuric Chloride binds to Cysteine]] (PMID 18511429)
- ABCC2 protein affects the reaction [Unithiol binds to and results in increased secretion of [Mercuric Chloride binds to Cysteine]] (PMID 18511429)
- ABCC2 protein binds to and results in increased secretion of [Succimer binds to [Mercuric Chloride binds to Cysteine]] (PMID 18511429)
- ABCC2 protein binds to and results in increased secretion of [Unithiol binds to [Mercuric Chloride binds to Cysteine]] (PMID 18511429)
- Cysteine inhibits the reaction [Thioacetamide results in increased expression of ACTA2 protein] (PMID 15158331)
- Cysteine inhibits the reaction [Cadmium Chloride inhibits the reaction [2-chloro-N(6)cyclopentyladenosine binds to ADORA1 protein]] (PMID 10413299)
- Cysteine inhibits the reaction [PDGFB protein results in increased phosphorylation of AKT1 protein] (PMID 15158331)
- [Cysteine co-treated with sodium arsenite] results in increased activity of CAT protein (PMID 12540038)
- Cysteine inhibits the reaction [Valproic Acid results in decreased activity of CAT protein] (PMID 28988495)
- Cysteine inhibits the reaction [Thioacetamide results in increased expression of COL1A1 mRNA] (PMID 15158331)
- Cysteine inhibits the reaction [Thioacetamide results in increased expression of COL2A1 mRNA] (PMID 15158331)
- Cysteine analog promotes the reaction [[Lipopolysaccharides results in decreased expression of CTH protein] which results in decreased chemical synthesis of Hydrogen Sulfide] (PMID 21308383)
- [Mercuric Chloride co-treated with Cysteine] results in decreased activity of CTH protein (PMID 22093698)
- Cysteine inhibits the reaction [Valproic Acid results in decreased activity of CTSA protein] (PMID 28988495)
- Cysteine inhibits the reaction [Thioacetamide results in increased expression of CYGB protein] (PMID 15158331)
- [Methionine deficiency co-treated with Cysteine deficiency] results in increased phosphorylation of EIF4EBP1 protein (PMID 11709198)
- Cysteine promotes the reaction [GCLC protein results in increased chemical synthesis of gamma-glutamylcysteine] (PMID 15115889)
- Cysteine analog inhibits the reaction [Lipopolysaccharides results in increased expression of ICAM1 mRNA] (PMID 21308383)
- [Mercuric Chloride co-treated with Cysteine] results in decreased activity of KYAT1 protein (PMID 22093698)
- 2-(2-amino-3-methoxyphenyl)-4H-1-benzopyran-4-one inhibits the reaction [[Methionine deficiency co-treated with Cysteine deficiency] results in increased phosphorylation of and results in increased activity of MAPK1 protein] (PMID 11709198)
- Cysteine analog inhibits the reaction [Lipopolysaccharides results in increased phosphorylation of MAPK1 protein] (PMID 21308383)
- [Methionine deficiency co-treated with Cysteine deficiency] results in increased phosphorylation of and results in increased activity of MAPK1 protein (PMID 11709198)
- U 0126 inhibits the reaction [[Methionine deficiency co-treated with Cysteine deficiency] results in increased phosphorylation of and results in increased activity of MAPK1 protein] (PMID 11709198)
- [Methionine deficiency co-treated with Cysteine deficiency] results in increased activity of MAPK14 protein (PMID 11709198)
- SB 203580 inhibits the reaction [[Methionine deficiency co-treated with Cysteine deficiency] results in increased activity of MAPK14 protein] (PMID 11709198)
- U 0126 inhibits the reaction [[Methionine deficiency co-treated with Cysteine deficiency] results in increased activity of MAPK14 protein] (PMID 11709198)
- 2-(2-amino-3-methoxyphenyl)-4H-1-benzopyran-4-one inhibits the reaction [[Methionine deficiency co-treated with Cysteine deficiency] results in increased phosphorylation of and results in increased activity of MAPK3 protein] (PMID 11709198)
- Cysteine analog inhibits the reaction [Lipopolysaccharides results in increased phosphorylation of MAPK3 protein] (PMID 21308383)
- [Methionine deficiency co-treated with Cysteine deficiency] results in increased phosphorylation of and results in increased activity of MAPK3 protein (PMID 11709198)
- U 0126 inhibits the reaction [[Methionine deficiency co-treated with Cysteine deficiency] results in increased phosphorylation of and results in increased activity of MAPK3 protein] (PMID 11709198)
- MAPK8 mutant form results in decreased susceptibility to [sodium arsenite co-treated with Cysteine deficiency co-treated with Methionine deficiency] (PMID 11312036)
- [Methionine deficiency co-treated with Cysteine deficiency] results in increased activity of MAPK8 protein (PMID 11709198)
- [Methionine deficiency co-treated with Cysteine deficiency] results in increased activity of MAPK9 protein (PMID 11709198)
- Cysteine analog inhibits the reaction [Lipopolysaccharides results in increased degradation of NFKBIA protein] (PMID 21308383)
- Cysteine analog inhibits the reaction [Lipopolysaccharides results in increased expression of NOS2 mRNA] (PMID 21308383)
- Cysteine inhibits the reaction [captafol results in increased expression of PCNA protein] (PMID 9022123)
- Cysteine inhibits the reaction [PDGFB protein results in increased phosphorylation of PDGFRB protein] (PMID 15158331)
- Cysteine inhibits the reaction [Thioacetamide results in increased expression of PDGFRB protein] (PMID 15158331)
- Cysteine analog inhibits the reaction [Lipopolysaccharides results in increased phosphorylation of and results in increased activity of RELA protein] (PMID 21308383)
- Cysteine inhibits the reaction [Mercuric Chloride results in decreased transport of SLC22A5 protein] (PMID 22900493)
- Cysteine inhibits the reaction [Methylmercury Compounds results in decreased transport of SLC22A5 protein] (PMID 22900493)
- Cysteine inhibits the reaction [Hydrogen Peroxide results in decreased activity of SLC25A20 protein] (PMID 23402788)
- Cysteine inhibits the reaction [Thioacetamide results in increased expression of TGFB1 mRNA] (PMID 15158331)
- Cysteine inhibits the reaction [Thioacetamide results in increased expression of TGFB2 mRNA] (PMID 15158331)
- Cysteine inhibits the reaction [Thioacetamide results in increased expression of TIMP1 mRNA] (PMID 15158331)
- Cysteine inhibits the reaction [Thioacetamide results in increased expression of TIMP2 mRNA] (PMID 15158331)
- 2-(4-morpholinyl)-8-phenyl-4H-1-benzopyran-4-one inhibits the reaction [Cysteine analog results in increased secretion of TNF protein] (PMID 21308383)
- Cysteine analog inhibits the reaction [Lipopolysaccharides results in increased expression of TNF mRNA] (PMID 21308383)
- Cysteine analog inhibits the reaction [Lipopolysaccharides results in increased expression of TNF protein] (PMID 21308383)

Effects on cell and tissue processes:
- [daidzein affects amino acid metabolic process] which results in decreased abundance of Cysteine, in Plasma (PMID 39954026)
- Cysteine inhibits the reaction [Spermine results in increased apoptotic process], in Brain, Microglia, Cells, Cultured (PMID 16019149)
- Cysteine inhibits the reaction [benthiocarb results in decreased ATP hydrolysis activity], in Brain (PMID 2476098)
- [Alloxan co-treated with Cysteine] results in increased cell death, in Insulin-Secreting Cells, Cell Line, Tumor (PMID 27317948)
- Cysteine results in decreased cell death, in Cerebral Cortex, Neurons, Cells, Cultured (PMID 19852698)
- [Trichloroethylene affects cellular metabolic process] which results in decreased secretion of Cysteine, in Kidney Tubules, Proximal, Epithelial Cells (PMID 33387578)
- [Benzo(a)pyrene affects cysteine metabolic process] which results in increased abundance of Cysteine, in Lung (PMID 36736873)
- Dimethyl Fumarate inhibits the reaction [[sodium aescinate affects cysteine metabolic process] which results in decreased abundance of Cysteine], in Kidney, Cell Line (PMID 38364601)
- ferrostatin-1 inhibits the reaction [[Matrines affects cysteine metabolic process] which results in decreased abundance of Cysteine], in Heart, Cells, Cultured (PMID 38723914)
- [Matrines affects cysteine metabolic process] which results in decreased abundance of Cysteine, in Heart, Cells, Cultured (PMID 38723914)
- [methylmercuric chloride affects cysteine metabolic process] which results in decreased abundance of Cysteine, in Cerebral Cortex (PMID 32061141)
- [Propylthiouracil results in increased cysteine metabolic process] which results in increased abundance of Cysteine, in Thyroid Gland (PMID 39441382)
- RSL3 compound promotes the reaction [[Matrines affects cysteine metabolic process] which results in decreased abundance of Cysteine], in Heart, Cells, Cultured (PMID 38723914)
- [sodium aescinate affects cysteine metabolic process] which results in decreased abundance of Cysteine, in Kidney, Cell Line (PMID 38364601)
- Thioctic Acid inhibits the reaction [[methylmercuric chloride affects cysteine metabolic process] which results in decreased abundance of Cysteine], in Cerebral Cortex (PMID 32061141)
- [Alloxan co-treated with Cysteine] results in increased hydrogen peroxide biosynthetic process, in Insulin-Secreting Cells, Cell Line, Tumor, Cytoplasm (PMID 27317948)
- CAT protein inhibits the reaction [[Alloxan co-treated with Cysteine] results in increased hydrogen peroxide biosynthetic process], in Insulin-Secreting Cells, Cell Line, Tumor, Cytoplasm (PMID 27317948)
- Cysteine results in increased hydrogen sulfide biosynthetic process, in Muscle Fibers, Skeletal, Cell Line, Transformed (PMID 35577173)
- [Cysteine results in increased hydrogen sulfide biosynthetic process] which results in increased abundance of Hydrogen Sulfide, in Muscle Fibers, Skeletal, Cell Line, Transformed (PMID 35577173)
- propargylglycine inhibits the reaction [Cysteine results in increased hydrogen sulfide biosynthetic process], in Muscle Fibers, Skeletal, Cell Line, Transformed (PMID 35577173)
- propargylglycine inhibits the reaction [[Cysteine results in increased hydrogen sulfide biosynthetic process] which results in increased abundance of Hydrogen Sulfide], in Muscle Fibers, Skeletal, Cell Line, Transformed (PMID 35577173)
- Cysteine inhibits the reaction [Endrin results in increased membrane lipid catabolic process] (PMID 2353831)
- Cysteine inhibits the reaction [Ethanol results in increased membrane lipid catabolic process], in Microsomes, Liver (PMID 2634830)
- Cysteine inhibits the reaction [Hydrogen Peroxide results in increased membrane lipid catabolic process], in Microsomes, Liver (PMID 2634830)
- Cysteine inhibits the reaction [NADP results in increased membrane lipid catabolic process], in Microsomes, Liver (PMID 2634830)
- Cysteine inhibits the reaction [potassium bromate results in increased membrane lipid catabolic process], in Kidney (PMID 1544873)
- Cysteine inhibits the reaction [Vitamin K 3 results in increased membrane lipid catabolic process], in Myocytes, Cardiac, Cells, Cultured (PMID 7966357)
- Cysteine inhibits the reaction [Mevinphos affects nervous system process involved in regulation of systemic arterial blood pressure], in Cardiovascular System (PMID 15617736)
- Cysteine inhibits the reaction [[Valproic Acid affects nitric oxide metabolic process] which results in increased abundance of Nitric Oxide], in Cerebral Cortex (PMID 28988495)
- Cysteine inhibits the reaction [Mevinphos promotes the reaction [Peroxynitrous Acid results in increased peptidyl-tyrosine modification]], in Medulla Oblongata (PMID 15617736)
- [Mustard Gas results in increased protein alkylation] which results in increased alkylation of Cysteine, in Skin (PMID 33635393)
- Cysteine inhibits the reaction [potassium bromate results in increased regulation of organ growth], in Kidney (PMID 1544873)
- Melatonin inhibits the reaction [[Tenofovir affects response to nitrosative stress] which results in increased abundance of Cysteine analog], in Kidney Medulla (PMID 33146023)
- Melatonin inhibits the reaction [[Tenofovir affects response to nitrosative stress] which results in increased abundance of Cysteine analog], in Kidney Cortex (PMID 33146023)
- [Tenofovir affects response to nitrosative stress] which results in increased abundance of Cysteine analog, in Kidney Medulla (PMID 33146023)
- [Tenofovir affects response to nitrosative stress] which results in increased abundance of Cysteine analog, in Kidney Cortex (PMID 33146023)
- Cysteine inhibits the reaction [Valproic Acid results in decreased superoxide dismutase activity], in Cerebral Cortex (PMID 28988495)
